Phf2: innate immunity interactions
Curated in InnateDB. Organism: Mus musculus.

- Tet2 interacts with Phf2 (physical association). coimmunoprecipitation, dendritic cell, bone marrow, PMID 26287468